Organism: Homo sapiens
Source: CORUM
Purification: anti tag coimmunoprecipitation
Reference: PMID 12297508

Subunits (3):
- NCSTN (nicastrin): Nicastrin
- PSEN2 (presenilin 2): Presenilin-2
- APH1A (aph-1A gamma-secretase subunit): Gamma-secretase subunit APH-1A

Complex: APH1A-PSEN2-NCSTN complex
Presenilin, nicastrin and mAPH1a are essential components of the gamma-secretase complex that is required for the intramembrane proteolysis of membrane proteins including the amyloid-beta precursor protein (APP) and Notch. The authors use the splice variant mAPH-1a-L for experiments. In an additional pull down experiment the authors show the interaction of APH1B with presenilin 2.
Functions: ubiquitin-dependent protein catabolic process; Notch signaling pathway; proteasome-mediated ubiquitin-dependent protein catabolic process
